Organism: Homo sapiens
Source: UbiBrowser, known E3 ligase substrates

Substrates (2):
- CYBB (cytochrome b-245 beta chain): PMID 26194095
- HMGCR (3-hydroxy-3-methylglutaryl-CoA reductase): PMID 30543180

E3 family: RING
E3 ubiquitin ligase: RNF145 (ring finger protein 145)
